Complex: Dynein-2 complex, light-chain variant 8
Organism: Homo sapiens
Complex Portal accession: CPX-26366
Also called: Cytoplasmic dynein-2 complex; Cytoskeletal motor complex

Multi-protein molecular motor. Dynein-2 is one of three major classes of dynein, which share a conserved motor domain that couples ATP hydrolysis with conformational changes to power movement of cargoes along microtubules within cilia. Dynein-2 is vital for the assembly and powering of retrograde intra-flagellar transport of cargoes from the tip of cilia and flagella to the base for recycling or degradation . Acts as a negative regulator of the Toll-like receptor and IL1R1 (P14778) signalling pathways. Inhibits the MAP3K7 (O43318) induced NF-kappa-B activation pathway. Mutations in dynein's intermediate chains (ICs), light IC and the heavy chain (HC) DYNC2H1 are associated microcephaly, as well as a subset of skeletal-ciliopathies encompassing a wide spectrum of human diseases including primary ciliary dyskinesia and short-rib thoracic dysplasia.

Properties: Roughly over 1MDa, Dynein-2 can be composed of up to 16 copies of at least eight different proteins in humans. Dynein-2 is typically composed of: i) three types of light chains (LC) commonly shared between dyneins, and ii) five components specific to dynein-2, which includes a force-generating motor-domain-containing-HC, DYNC2H1 with a ring of six ATPases associated with diverse cellular activities (AAA+) modules. The other components arise from a pool of one LC-intermediate DYNC2LI1, four LCs DYNLRB2, DYNLL1, DYNLT3, DYNLT2B and two different ICs, DYNC2I1 and DYNC2I2. The Light ICs serve as a major binding interface for cargo-adaptor proteins, the ICs interact with dynactin (CPX-26352) while the LCs are reported to bind to distinct cargo protein subsets to create diversity in cargo-dynein interactions. DYNC2H1 recruits the two intermediate chains (DYNC2I1 and DYNC2I2), which form a dimer via their beta-propeller domains. This results in an asymmetric orientation with one straight and one twisted tail DYN2H1 cytoplasmic tail. 1-3 DYNLL1 dimers bridge the DYNC2I1-DYNC2I2 heterodimer. DYNC2H1’s C-terminal region forms the motor domain, converting the energy from ATP hydrolysis into movement, while the N-terminal forms the tail that binds the other subunits and holds the two heavy chains in a homodimer. DYNC2LI1 binds directly to the tail of each of the two DYNC2H1 and is important for stabilising its structure. The intermediate chain DYNC2I2 is thought to preferentially interact with DYNLL1/2 and DYNLRB1/2, whilst DYNC2I1 preferentially interacts with the DYNLT1/3-DYNLT2B.

Gene Ontology: male germ cell nucleus (GO:0001673); dynein complex (GO:0030286); intraciliary retrograde transport (GO:0035721); microtubule motor activity (GO:0003777); ATP hydrolysis activity (GO:0016887); cilium (GO:0005929)

Components:
- DYNLT3 (Dynein light chain Tctex-type 3, UniProt P51808), 1 copy
- DYNLL1 (Dynein light chain 1, cytoplasmic, UniProt P63167), 6 copies
- DYNC2H1 (Cytoplasmic dynein 2 heavy chain 1, UniProt Q8NCM8), 2 copies
- DYNC2LI1 (Cytoplasmic dynein 2 light intermediate chain 1, UniProt Q8TCX1), 2 copies
- DYNLRB2 (Dynein light chain roadblock-type 2, UniProt Q8TF09), 2 copies
- DYNC2I1 (Cytoplasmic dynein 2 intermediate chain 1, UniProt Q8WVS4), 1 copy
- DYNLT2B (Dynein light chain Tctex-type protein 2B, UniProt Q8WW35), 1 copy
- DYNC2I2 (Cytoplasmic dynein 2 intermediate chain 2, UniProt Q96EX3), 1 copy

Reactome: R-HSA-5624940, R-HSA-5625411
PDB structures: 8RGI, 6RLA
EMDB maps: EMD-4917
hu.MAP: huMAP3_04225.1
Evidence: biological system reconstruction evidence based on inference from background scientific knowledge used in manual assertion (ECO:0005547)
References: PMID 36973253, PMID 31451806, PMID 25470043, PMID 30065109, PMID 19521662, PMID 38454149, PMID 35006274, PMID 32229580